MNXR204433: reaction in the MetaNetX namespace

Reaction: coprostanol (MNXM1092729) [side 1] + NAD(+) (MNXM8) [side 2] = NADH (MNXM10) [side 2] + H(+) (MNXM1) [side 1] + cholesterol (MNXM726122) [side 1]
Mass and charge balanced. Transport between compartments.

The same reaction in each source database:
- VMH CHSTRedE: h [cytosol] + Nicotinamide adenine dinucleotide - reduced [cytosol] + cholesterol [extracellular] => Nicotinamide adenine dinucleotide [cytosol] + Coprostanol [extracellular]
